MNXR169577: reaction in the MetaNetX namespace

Reaction: a menaquinone (MNXM1088960) + hydrogen sulfide (MNXM1366460) + sulfite (MNXM726339) = a menaquinol (MNXM1088961) + thiosulfate (MNXM1094289)
Not balanced or not checked.
Compounds:
- a menaquinone (MNXM1088960; rheaP:9537)
- hydrogen sulfide (MNXM1366460; chebi:29919), HS, charge -1, SMILES [H][S-]
- sulfite (MNXM726339; chebi:17359), O3S, charge -2, SMILES O=S([O-])[O-]
- a menaquinol (MNXM1088961; rheaP:9539)
- thiosulfate (MNXM1094289; chebi:33542), HO3S2, charge -1, SMILES [H]SS(=O)(=O)[O-]

The same reaction in each source database:
- Rhea 50892: a menaquinone + hydrogen sulfide + sulfite + 2 H(+) = a menaquinol + thiosulfate
